Reaction: H(+) + valproic acid + O2 + NADPH = 3-Hydroxyvalproic acid + NADP(+) + H2O
Mass and charge balanced.

The same reaction in each source database:
- KEGG: Valproic acid + NADPH + H+ + Oxygen <=> 3-Hydroxyvalproic acid + NADP+ + H2O
- ModelSEED: NADPH + O2 + H+ + Valproic acid = H2O + NADP + 3-OH-VPA

Names: R08327; unspecific monooxygenase
EC numbers: 1.14.14.-; 1.14.14.1 (unspecific monooxygenase)
Source identifiers: KEGG R08327, ModelSEED rxn11854
MetaNetX MNXR111878
